# Adam22-Kcna1 complex

Organism: Rattus norvegicus
Source: CORUM
Cell line: rat brain
Purification: mass spectrometry studies of complexes
Reference: PMID 16504945

Proteomic analysis of rat brain Kv1.1 channels by affinity purification and nano-LC mass spectrometry showed that the Kv1.1 protein is assembled into complexes with a variety of molecules. Adam22, one of these proteins, was purified with Kv1.1 from CNS plasma membranes and identified by nano-LC mass spectrometry.

Subunits (2):
- Adam22 (ADAM metallopeptidase domain 22): ADAM metallopeptidase domain 22
- Kcna1 (potassium voltage-gated channel subfamily A member 1): Potassium voltage-gated channel subfamily A member 1

Synonyms: Adam22-Kv1.1 complex
Functions: potassium channel complex; plasma membrane
